aryl-ester hydrolase
KEGG reaction R06893

[Equation]
4-Hydroxyphenyl acetate + H2O <=> Hydroquinone + Acetate

[Compounds]
* H2O (C00001, H2O)
* Acetate (C00033, C2H4O2)
* Hydroquinone (C00530, C6H6O2)
* 4-Hydroxyphenyl acetate (C13636, C8H8O3)

[Substrate-product pairs]
* Acetate / 4-Hydroxyphenyl acetate (RC00475)
* Hydroquinone / 4-Hydroxyphenyl acetate (RC00476)

[Pathways]
* Bisphenol degradation (map00363)
* Metabolic pathways (map01100)
* Microbial metabolism in diverse environments (map01120)

[Enzymes]
* arylesterase (EC 3.1.1.2)
